Complex: MSH2-MLH1-PMS2 DNA-repair initiation complex
Species: Homo sapiens
Database: CORUM
Description: Formation of the initiation complex is ATP-dependent.
Functions: DNA binding; nucleus; DNA repair
Cell line: HeLa cells
Purification: anti bait coimmunoprecipitation
Reference: PMID 9469823

Subunits (3):
- MLH1 (mutL homolog 1): DNA mismatch repair protein Mlh1
- PMS2 (PMS1 homolog 2, mismatch repair system component): Mismatch repair endonuclease PMS2
- MSH2 (mutS homolog 2): DNA mismatch repair protein Msh2
